Pathway figure: Proposed biosynthetic pathway for TTN in S
Paper: Functional Characterization of ttnI Completing the Tailoring Steps for Tautomycetin Biosynthesis in Streptomyces griseochromogenes. Dong Yang, et al. Org Lett. ;14(5):1302-1305. PMC3307584, F1

Caption: Proposed biosynthetic pathway for TTN in S. griseochromogenes featuring (i) TtnKLMNOPRS-catalyzed biosynthesis of the dialkylmaleic anhydride moiety from one molecule each of α-ketoglutarate and propionate and its subsequent incorporation into the TTN polyketide scaffold, (ii) TtnAB-catalyzed assembly of the TTN polyketide scaffold from five malonyl CoAs, four methylmalonyl CoAs, and one ethylmalonyl CoA, and (iii) TtnFDI-catalyzed tailoring steps of TTN F-1 to TTN in the order of C-1”/C-2” dehydration by TtnF, C-3” decarboxylation by TtnD, and C-5 oxidation by TtnI. Solid arrows, main pathway; dashed line arrows, side steps due to substrate promiscuity of TtnD and TtnI. TTN D-2 and TTN D-3 are shunt metabolites most likely resulted from reduction of TTN D-4 by adventitious activities in S. griseochromogenes fermentation.
